Pathway: menaquinone biosynthesis
Organism: Salmonella agona (strain SL483)

Class: Quinol/quinone metabolism

Member: o-succinylbenzoate synthase, gene menC (SeAg_B2442), UniProt B5EZI5, EC 4.2.1.113
  (1R,6R)-6-hydroxy-2-succinyl-cyclohexa-2,4-diene-1-carboxylate = 2-succinylbenzoate + H2O [RHEA:10196]
  Cofactors: a divalent metal cation
  Evidence for the pathway: by sequence model
Member: 2-succinyl-5-enolpyruvyl-6-hydroxy-3-cyclohexene-1-carboxylate synthase, gene menD (SeAg_B2445), UniProt B5EZI8, EC 2.2.1.9
  isochorismate + 2-oxoglutarate + H(+) = 5-enolpyruvoyl-6-hydroxy-2-succinyl-cyclohex-3-ene-1-carboxylate + CO2 [RHEA:25593]
  Cofactors: Mg(2+), Mn(2+), thiamine diphosphate
  Function: Catalyzes the thiamine diphosphate-dependent decarboxylation of 2-oxoglutarate and the subsequent addition of the resulting succinic semialdehyde-thiamine pyrophosphate anion to isochorismate to yield 2-succinyl-5-enolpyruvyl-6-hydroxy-3-cyclohexene-1-carboxylate (SEPHCHC).
  Evidence for the pathway: by sequence model
Member: 2-succinyl-6-hydroxy-2,4-cyclohexadiene-1-carboxylate synthase, gene menH (SeAg_B2444), UniProt B5EZI7, EC 4.2.99.20
  5-enolpyruvoyl-6-hydroxy-2-succinyl-cyclohex-3-ene-1-carboxylate = (1R,6R)-6-hydroxy-2-succinyl-cyclohexa-2,4-diene-1-carboxylate + pyruvate [RHEA:25597]
  Evidence for the pathway: by sequence model

Sub-pathway: menaquinol from 1,4-dihydroxy-2-naphthoate
Step 2 of 2: Ubiquinone/menaquinone biosynthesis C-methyltransferase UbiE, gene ubiE (SeAg_B4201), UniProt B5EZU8, EC 2.1.1.163, 2.1.1.201
  a 2-demethylmenaquinol + S-adenosyl-L-methionine = a menaquinol + S-adenosyl-L-homocysteine + H(+) [RHEA:42640]
  a 2-methoxy-6-(all-trans-polyprenyl)benzene-1,4-diol + S-adenosyl-L-methionine = a 5-methoxy-2-methyl-3-(all-trans-polyprenyl)benzene-1,4-diol + S-adenosyl-L-homocysteine + H(+) [RHEA:28286]
  Evidence for the pathway: by sequence model
